Pathway figure: Metabolic alterations in gastrocnemius muscle from pairwise comparisons between groups
Paper: Exercise Attenuates Skeletal Muscle Atrophy in Senescent SAMP8 Mice: Metabolic Insights from NMR-Based Metabolomics. Wenfang Wu, et al. Molecules. 2025 May;30(9). PMC12073869, F7

Caption: Metabolic alterations in gastrocnemius muscle from pairwise comparisons between groups. Key metabolic pathways affected include glycine, serine, and threonine metabolism (blue box); pyruvate metabolism (purple box); taurine and hypotaurine metabolism (yellow box); and alanine, aspartate, and glutamate metabolism (red box). The TCA cycle (green dashed circle) is also included to highlight interconnected energy metabolism pathways. Dotted arrows represent multi-step reactions, while solid arrows indicate one-step reactions. Metabolic changes are indicated as follows: ↑/↓ in red—significant differences between the 7MC and 2MC groups; ↑/↓ in blue—significant differences between the 7ME and 7MC groups
